Pyrroloquinoline quinone biosynthesis in Rhizobium rhizogenes (strain K84 / ATCC BAA-868) (Agrobacterium radiobacter)

Class: Cofactor biosynthesis

Member: Pyrroloquinoline-quinone synthase, gene pqqC (Arad_8717), UniProt B9JJ30, EC 1.3.3.11
  6-(2-amino-2-carboxyethyl)-7,8-dioxo-1,2,3,4,7,8-hexahydroquinoline-2,4-dicarboxylate + 3 O2 = pyrroloquinoline quinone + 2 H2O2 + 2 H2O + H(+) [RHEA:10692]
  Evidence for the pathway: by sequence model
